Pathway figure: Inflammatory bowel disease-related colorectal cancer: Past, present and future perspectives
Paper: Inflammatory bowel disease-related colorectal cancer: Past, present and future perspectives. Snehali Majumder, et al. World J Gastrointest Oncol. 2022 Mar 15;14(3):547-567. PMC8919014, F3
Automatic matches of the figure's words to Homo sapiens gene names (unchecked): CTNNB1, STAT3, MYC, AXIN1, APC

Caption: The inflammatory pathways leading to the development of IBD-related colorectal cancer. A: The role of the JAK/STAT3 pathway in the development of IBD-related colorectal cancer. Various in vivo and in vitro models have shown that the JAK/STAT3 pathway plays a vital role in oncogenesis. The signal transduction of IL-6 involves the activation of JAK, activating transcription factors of the signal transducers and activators of STAT3. This is followed by its phosphorylation, dimerization and nuclear translocation of STAT3, initiating transcription of STAT3 target genes (including cyclin D1, Bcl-xL, c-myc, Mcl1, surviving and VEGF) leading to carcinogenesis. PI3K mediated activation of Forkhead box O3 (FOXO) leads to inhibition of gene transcription, whereas PI3K mediated activation of mTOT leads to oncogene transcription-mediated development of oncogenesis; B: The canonical Wnt-pathway in the development of IBD-related colorectal cancer. The canonical Wnt-pathway (β-catenin mediated Wnt-signaling) regulates proliferation and differentiation of the colonic stem cell in the normal colon. However, the loss of the adenomatous polyposis coli (APC) gene results in the shift of β-catenin from the membrane to the nucleus leading to increased transcription of cyclin D1 and c-myc genes thereby triggering carcinogenesis. IBD: Inflammatory bowel disease; CRC: Colorectal cancer; JAK: Juan kinase; P: Phosphorylation; STAT3: Signal transducer and activator of transcription proteins 3; PI3K: Phosphoinositide-3-kinases; Akt: RAC-alpha serine/threonine-protein kinase; FOXO: Forkhead box; mTOT: Mechanistic target of rapamycin; Ras: Small GTPase; Raf: Rapidly accelerated fibrosarcoma; MEK: Mitogen-activated extracellular signal-regulated kinase; ERK: Extracellular-signal-regulated kinase; Wnt: Wingless and int-1; Dsh: Dishevelled; AXIN: Axin-related protein 1; LKB1: Liver kinase B1; APC: Anaphase-promoting complex; GSK: Glycogensynthase kinase; MYC: C-myc; COX-2: Cyclooxygenase-2.
